Paper: PMC3373433
Pathway figure: Synthesis of taxa-4(20),11(12)-dien-5Alpha-yl-acetate-2A,10Beta-diol (49)
